MNXR184279: protein-N(pi)-phosphohistidine--N-acetyl-D-glucosamine phosphotransferase

Reaction: N-Acetylglucosamine 6-phosphate [side 1] + Protein-Histidines [side 1] = 3 H(+) [side 1] + N(pros)-phospho-L-histidine residue [side 1] + N-acetyl-alpha-D-glucosamine [side 2]
Mass and charge balanced. Transport between compartments.
Compounds:
- N-Acetylglucosamine 6-phosphate (MNXM1364173; chebi:191640), C8H16NO9P, charge 0, SMILES CC(=O)N[C@@H]1[C@@H](O)[C@H](O)[C@@H](COP(=O)(O)O)O[C@@H]1O
- Protein-Histidines (MNXM680853; seedM:cpd27934), C6H8N3O*2, charge 1, SMILES [*][NH2+][C@@H](CC1=CNC=N1)C([*])=O
- H(+) (MNXM1; mnx:PROTON), H, charge 1, SMILES [H+]
- N(pros)-phospho-L-histidine residue (MNXM726468; chebi:64837), C6H6N3O4P*2, charge -2, SMILES [*]N[C@@H](CC1=CN=CN1P(=O)([O-])[O-])C([*])=O
- N-acetyl-alpha-D-glucosamine (MNXM97255; chebi:44278), C8H15NO6, charge 0, SMILES CC(=O)N[C@@H]1[C@@H](O)[C@H](O)[C@@H](CO)O[C@@H]1O
EC numbers: 2.7.1.193 (protein-N(pi)-phosphohistidine--N-acetyl-D-glucosamine phosphotransferase)

The same reaction in each source database:
- ModelSEED rxn41856: N-acetyl-alpha-D-glucosamine [outside] + PTSH-PHOSPHORYLATED [inside] = Protein-Histidines [inside] + N-acetyl-alpha-D-glucosamine 6-phosphate [inside]
